MNXR172997: arylamine N-acetyltransferase

Reaction: 2-aminofluorene (MNXM1100868) + acetyl-CoA (MNXM1104266) = 2-acetamidofluorene (MNXM2317) + CoA (MNXM727276)
Mass and charge balanced.
Compounds:
- 2-aminofluorene (MNXM1100868; metacycM:CPD0-2529), C13H11N, charge 0, SMILES NC1=CC=C2C(=C1)CC1=CC=CC=C12
- acetyl-CoA (MNXM1104266; chebi:57288), C23H34N7O17P3S, charge -4, SMILES CC(=O)SCCNC(=O)CCNC(=O)[C@H](O)C(C)(C)COP(=O)([O-])OP(=O)([O-])OC[C@H]1O[C@@H](N2C=NC3=C2N=CN=C3N)[C@H](O)[C@@H]1OP(=O)([O-])[O-]
- 2-acetamidofluorene (MNXM2317; chebi:17356), C15H13NO, charge 0, SMILES CC(=O)NC1=CC2=C(C=C1)C1=C(C=CC=C1)C2
- CoA (MNXM727276; chebi:57287), C21H32N7O16P3S, charge -4, SMILES CC(C)(COP(=O)([O-])OP(=O)([O-])OC[C@H]1O[C@@H](N2C=NC3=C2N=CN=C3N)[C@H](O)[C@@H]1OP(=O)([O-])[O-])[C@@H](O)C(=O)NCCC(=O)NCCS
EC numbers: 2.3.1.5 (arylamine N-acetyltransferase)

The same reaction in each source database:
- SABIO-RK 15226: Acetyl-CoA + 2-Aminofluorene = Coenzyme A + 2-Acetamidofluorene
